Pathway figure: Pro-inflammatory response through TLR: various antigenic molecules are recognized differentially by TLRs, which produce pro-inflammatory responses
Paper: Signaling Strategies of Malaria Parasite for Its Survival, Proliferation, and Infection during Erythrocytic Stage. Rani Soni, et al. Front Immunol. 2017;8:349. PMC5368685, Figure 2
Possible Homo sapiens genes, matched automatically to the figure's text: GPI, TLR2, TLR6, TLR1, MYD88, TLR7, TLR4, TLR9

Caption: Pro-inflammatory response through TLR: various antigenic molecules are recognized differentially by TLRs, which produce pro-inflammatory responses. Hemozoin, released on rupture of infected erythrocyte, triggers MyD88-mediated signals through TLR9 receptor in host immune cells, and TLR7 is activated by unknown ligand to produce the same response. In dendritic cells, TLR9 activated by unknown ligand causes the differentiation of T cells to regulatory T cell, which suppress the activity of effector T cells. Antigenic protein peroxiredoxin stimulates TLR4 on mast cells, which activate MAPK and NF-κB pathway in MyD88-dependent manner, thereby ultimately releasing pro-inflammatory cytokines. TLR2 coupled with TLR 1 or TLR6 in host immune cells recognizes GPIs on parasitic surface to induce the production of pro-inflammatory cytokine through the activation of NF-κB and AP-1. TLR, toll-like receptor; MyD 88, myeloid differentiated factor 88; NF-κB, nuclear factor kappa-light-chain-enhancer of activated B cells; AP-1, activator protein 1; MyD88, myeloid differentiation factor 88; GPI, glycosylphosphatidylinositol.
